One subsystem of iJB785, a genome-scale metabolic model of Synechococcus elongatus PCC 7942: 20 reactions and 19 genes.

1. 3-deoxy-D-arabino-heptulosonate 7-phosphate synthetase, EC 2.5.1.54
   D-Erythrose 4-phosphate + H2O + Phosphoenolpyruvate -> 2-Dehydro-3-deoxy-D-arabino-heptonate 7-phosphate + Phosphate  (cytosol)
   Genes: SYNPCC7942_RS12690

2. 3-dehydroquinate synthase, EC 4.2.3.4
   2-Dehydro-3-deoxy-D-arabino-heptonate 7-phosphate -> 3-Dehydroquinate + Phosphate  (cytosol)
   Genes: SYNPCC7942_RS02670

3. 3-dehydroquinate dehydratase, irreversible, EC 4.2.1.10
   3-Dehydroquinate <-> 3-Dehydroshikimate + H2O  (cytosol)
   Genes: SYNPCC7942_RS04705

4. Shikimate dehydrogenase, EC 1.1.1.25, 1.1.1.282
   3-Dehydroshikimate + H+ + Nicotinamide adenine dinucleotide phosphate - reduced <-> Nicotinamide adenine dinucleotide phosphate + Shikimate  (cytosol)
   Genes: SYNPCC7942_RS12540

5. Shikimate kinase, EC 2.7.1.71
   ATP + Shikimate -> ADP + H+ + Shikimate 5-phosphate  (cytosol)
   Genes: SYNPCC7942_RS04605

6. 3-phosphoshikimate 1-carboxyvinyltransferase, EC 2.5.1.19
   Phosphoenolpyruvate + Shikimate 5-phosphate <-> 5-O-(1-Carboxyvinyl)-3-phosphoshikimate + Phosphate  (cytosol)
   Genes: SYNPCC7942_RS01180

7. Chorismate synthase, EC 4.2.3.5
   5-O-(1-Carboxyvinyl)-3-phosphoshikimate -> Chorismate + Phosphate  (cytosol)
   Genes: SYNPCC7942_RS01075

8. Anthranilate synthase, EC 4.1.3.27
   Chorismate + L-Glutamine -> Anthranilate + L-Glutamate + H+ + Pyruvate  (cytosol)
   Genes: SYNPCC7942_RS02040 and SYNPCC7942_RS05145

9. Anthranilate phosphoribosyltransferase, EC 2.4.2.18
   Anthranilate + 5-Phospho-alpha-D-ribose 1-diphosphate -> Diphosphate + N-(5-Phospho-D-ribosyl)anthranilate  (cytosol)
   Genes: SYNPCC7942_RS10765

10. Phosphoribosylanthranilate isomerase (irreversible), EC 5.3.1.24
   N-(5-Phospho-D-ribosyl)anthranilate -> 1-(2-Carboxyphenylamino)-1-deoxy-D-ribulose 5-phosphate  (cytosol)
   Genes: SYNPCC7942_RS02080

11. Indole-3-glycerol-phosphate synthase, EC 4.1.1.48
   1-(2-Carboxyphenylamino)-1-deoxy-D-ribulose 5-phosphate + H+ -> C'-(3-Indolyl)-glycerol 3-phosphate + CO2 + H2O  (cytosol)
   Genes: SYNPCC7942_RS06130

12. Tryptophan synthase (indoleglycerol phosphate), EC 4.1.2.8, 4.2.1.20
   C'-(3-Indolyl)-glycerol 3-phosphate -> Glyceraldehyde 3-phosphate + Indole  (cytosol)
   Genes: SYNPCC7942_RS02095 and SYNPCC7942_RS10880

13. Tryptophan synthase (indole), EC 4.2.1.122, 4.2.1.20
   Indole + L-Serine -> H2O + L-Tryptophan  (cytosol)
   Genes: SYNPCC7942_RS02095 and SYNPCC7942_RS10880

14. Tryptophan synthase (indoleglycerol phosphate), EC 4.2.1.20
   C'-(3-Indolyl)-glycerol 3-phosphate + L-Serine -> Glyceraldehyde 3-phosphate + H2O + L-Tryptophan  (cytosol)
   Genes: SYNPCC7942_RS02095 and SYNPCC7942_RS10880

15. Phenylalanine transaminase, EC 2.6.1.57, 2.6.1.5, 2.6.1.9, 2.6.1.1
   2-Oxoglutarate + L-Phenylalanine <-> L-Glutamate + Phenylpyruvate  (cytosol)
   Genes: SYNPCC7942_RS05290

16. Tyrosine transaminase, EC 2.6.1.57, 2.6.1.5, 2.6.1.9, 2.6.1.1
   2-Oxoglutarate + L-Tyrosine <-> 3-(4-Hydroxyphenyl)pyruvate + L-Glutamate  (cytosol)
   Genes: SYNPCC7942_RS12930

17. Anthranilate synthase 2, EC 4.1.3.27
   Chorismate + Ammonium -> Anthranilate + H2O + H+ + Pyruvate  (cytosol)
   Genes: SYNPCC7942_RS02040 and SYNPCC7942_RS05145

18. Chorismate mutase, EC 5.4.99.5
   Chorismate <-> Prephenate  (cytosol)
   Genes: SYNPCC7942_RS09720

19. Prephenate dehydratase, EC 4.2.1.91, 4.2.1.51
   H+ + Prephenate -> CO2 + H2O + Phenylpyruvate  (cytosol)
   Genes: SYNPCC7942_RS04540

20. Prephenate dehydrogenase, EC 1.3.1.12
   Nicotinamide adenine dinucleotide + Prephenate -> 3-(4-Hydroxyphenyl)pyruvate + CO2 + Nicotinamide adenine dinucleotide - reduced  (cytosol)
   Genes: SYNPCC7942_RS03380

Genes: SYNPCC7942_RS02095, SYNPCC7942_RS10880, SYNPCC7942_RS06130, SYNPCC7942_RS04605, SYNPCC7942_RS02040, SYNPCC7942_RS05145, SYNPCC7942_RS01075, SYNPCC7942_RS01180, SYNPCC7942_RS04540, SYNPCC7942_RS12690, SYNPCC7942_RS04705, SYNPCC7942_RS12540, SYNPCC7942_RS02670, SYNPCC7942_RS10765, SYNPCC7942_RS02080, SYNPCC7942_RS05290, SYNPCC7942_RS09720, SYNPCC7942_RS12930, SYNPCC7942_RS03380

Subsystem: Amino acid metabolism: Phenylalanine, Tyrosine, Tryptophan biosynthesis